Data on one enzyme class from the literature (BRENDA)
Reaction: UDP-N-acetyl-alpha-D-glucosamine + 2-deoxystreptamine = UDP + 2'-N-acetylparomamine
Substrates and products in Streptomyces fradiae: other possible glycosyl donor, UDP-glucose, and other possible glycosyl acceptors, paromamine, neamine, and ribostamycin are not accepted [Yokoyama 2008]; UDP-N-acetyl-alpha-D-glucosamine + 2-deoxystreptamine -> UDP + 2'-N-acetylparomamine [Yokoyama 2008]
pH optimum in Streptomyces fradiae: 7 (assay at) [Yokoyama 2008]
Temperature optimum in Streptomyces fradiae: 28 °C (assay at) [Yokoyama 2008]
Cloning in Streptomyces fradiae: expressed as a His-tagged fusion protein in Escherichia coli [Yokoyama 2008]
Purification in Streptomyces fradiae: a poor amount is isolated using Ni-NTA chromatography. The cell-free extract of Escherichia coli expressing NeoD is used for enzymatic assays [Yokoyama 2008]
Substrates and products in Streptomyces venezuelae: when incubated with UDP-D-glucose and 2-deoxystreptamine, the enzyme is not able to synthesize 2'-deamino-2'-hydroxyparomamine [Park 2011]; UDP-N-acetyl-alpha-D-glucosamine + 2-deoxystreptamine -> UDP + 2'-N-acetylparomamine [Park 2011]
Cloning in Streptomyces venezuelae: KanF cannot be functionally expressed in Escherichia coli [Park 2011]
Substrates and products in Streptomyces sp.: the enzyme is unable to catalyze the glycosylation of ribostamycin [Yokoyama 2008]; UDP-N-acetyl-alpha-D-glucosamine + 2-deoxystreptamine -> UDP + 2'-N-acetylparomamine (about 80% of 2-deoxystreptamine is conversed) [Yokoyama 2008]
Cloning in Streptomyces sp.: co-expressed with molecular chaperone GroES and GroEL in Escherichia coli BL21(DE3) cells [Yokoyama 2008]
Substrates and products in Streptomyces venezuelae DOSf: when incubated with UDP-D-glucose and 2-deoxystreptamine, the enzyme is not able to synthesize 2'-deamino-2'-hydroxyparomamine [Park 2011]; UDP-N-acetyl-alpha-D-glucosamine + 2-deoxystreptamine -> UDP + 2'-N-acetylparomamine [Park 2011]

Enzyme: EC 2.4.1.283: 2-deoxystreptamine N-acetyl-D-glucosaminyltransferase.
Class: Transferases > Glycosyltransferases > Hexosyltransferases
Synonyms: btrM, kanF, neoD
BRENDA pathways: kanamycin biosynthesis
KEGG pathways: Biosynthesis of secondary metabolites
MetaCyc pathways: kanamycin biosynthesis; paromamine biosynthesis I; paromamine biosynthesis II
Protein in Streptomyces fradiae: studied in [Yokoyama 2008]
Names used in Streptomyces fradiae: neoD [Yokoyama 2008]
Protein in Streptomyces venezuelae: studied in [Park 2011]
Names used in Streptomyces venezuelae: btrM [Park 2011]; neoD [Park 2011]
Protein in Streptomyces sp.: studied in [Yokoyama 2008]
Names used in Streptomyces sp.: neoD [Yokoyama 2008]
Protein in Streptomyces venezuelae DOSf: studied in [Park 2011]

References:
[Yokoyama 2008] Yokoyama, K.; Yamamoto, Y.; Kudo, F.; Eguchi, T. Involvement of two distinct N-acetylglucosaminyltransferases and a dual-function deacetylase in neomycin biosynthesis (2008), ChemBioChem, 9, 865-869.
[Park 2011] Park, J.; Park, S.; Nepal, K.; Han, A.; Ban, Y.; Yoo, Y.; Kim, E.; Kim, E.; Kim, D.; Sohng, J.; Yoon, Y. Discovery of parallel pathways of kanamycin biosynthesis allows antibiotic manipulation (2011), Nat. Chem. Biol., 7, 843-852.